Curated chemical-gene interactions, Comparative Toxicogenomics Database
Organism: Cavia porcellus

The compound binds to protein:
- AHR (PMID 21732638)

Interactions in context:
- the compound inhibits the reaction [Tetrachlorodibenzodioxin binds to AHR protein] (PMID 21732638)
- the compound results in increased activity of [AHR protein binds to ARNT protein] (PMID 21732638)

Compound: SB 203580 (MeSH C093642)
